SIGLEC5: innate immunity interactions
Curated in InnateDB. Organism: Homo sapiens.

- LEP physically interacts with SIGLEC5 (physical interaction). surface plasmon resonance, PMID 10428856
- PTPN11 interacts with SIGLEC5 (physical association). coimmunoprecipitation, monocyte, histiocytic lymphoma cell, PMID 19596804
- PTPN6 interacts with SIGLEC5 (physical association). coimmunoprecipitation, monocyte, histiocytic lymphoma cell, PMID 19596804
- SIGLEC5 interacts with SH2D1A (physical association). peptide array, PMID 19150402
- TYROBP interacts with SIGLEC5 (physical association). anti tag coimmunoprecipitation, epithelial cell, embryonic kidney cell line, PMID 17012248